LiuQ - Burkholderia
Burkholderia, RegPrecise 3

Biological process: Branched-chain amino acid degradation
Regulator family: TetR
Regulator type: Transcription factor
Regulation mode: repressor
Genomes: Burkholderia mallei ATCC 23344 (5 genes); Burkholderia xenovorans LB400 (9 genes); Burkholderia vietnamiensis G4 (5 genes); Burkholderia pseudomallei K96243 (5 genes); Burkholderia cepacia AMMD (5 genes); Burkholderia phymatum STM815 (5 genes); Burkholderia sp. 383 (5 genes); Burkholderia glumae BGR1 (5 genes)
Most common sites: TTGAGCGAAACTCAG, CTGAGTTTCGCTCAA, TTGAGCAAGACTCAA, TTGAGTCTTGCTCAA, CTGAGTGTCACTCAA, TTGAGTGACACTCAG

Regulated gene orthologs, most conserved first:
- liuA (Isovaleryl-CoA dehydrogenase (EC 1.3.99.10); Acyl-CoA dehydrogenase, short-chain specific (EC 1.3.99.2)): 8 of 8 genomes (BMAA0802, Bxe_B0960, Bcep1808_3495, BPSS1448, Bamb_4588, Bphy_3562, Bcep18194_B0423, bglu_2g11300)
- liuB (Methylcrotonyl-CoA carboxylase carboxyl transferase subunit (EC 6.4.1.4)): 8 of 8 genomes (BMAA0803, Bxe_B0961, Bcep1808_3494, BPSS1447, Bamb_4587, Bphy_3561, Bcep18194_B0424, bglu_2g11290)
- liuC (Methylglutaconyl-CoA hydratase (EC 4.2.1.18)): 8 of 8 genomes (BMAA0804, Bxe_B0962, Bcep1808_3493, BPSS1446, Bamb_4586, Bphy_3560, Bcep18194_B0425, bglu_2g11280)
- liuD (Methylcrotonyl-CoA carboxylase biotin-containing subunit (EC 6.4.1.4)): 8 of 8 genomes (BMAA0805, Bxe_B0963, Bcep1808_3492, BPSS1445, Bamb_4585, Bphy_3559, Bcep18194_B0426, bglu_2g11270)
- liuQ (Predicted transcriptional regulator LiuQ of leucine degradation pathway, TetR family): 7 of 8 genomes (BMAA0801, Bcep1808_3496, BPSS1449, Bamb_4589, Bphy_3563, Bcep18194_B0422, bglu_2g11310)
- liuQ1 (Predicted transcriptional regulator LiuQ of leucine degradation pathway, TetR family): 1 of 8 genomes (Bxe_B0959)
- atuB (Short-chain dehydrogenase/reductase SDR): 1 of 8 genomes (Bxe_A1394)
- acsA (Acetyl-coenzyme A synthetase (EC 6.2.1.1)): 1 of 8 genomes (Bxe_A1395)
- liuQ2 (Predicted transcriptional regulator LiuQ of leucine degradation pathway, TetR family): 1 of 8 genomes (Bxe_A1393)
